Mechanisms associated with pluripotency (part 1 of 2)
Organism: Mus musculus. WikiPathways WP1763.
Classified as: signaling pathway pertinent to development; pluripotent stem cell

The aim of the PluriNetWork is to give an overview of specific mechanisms associated with pluripotency in mouse. Each node represents a gene and its corresponding protein product. As stated, we intentionally focused on information flow, neglecting reactions, metabolites, intracellular movement of components, and their modifications such as protein phosphorylation Each edge can be seen as direct mechanism between its nodes. For more information, see
Som A, Harder C, Greber B, Siatkowski M, Paudel Y, et al. 2010 The PluriNetWork: An Electronic Representation of the Network Underlying Pluripotency in Mouse, and Its Applications. PLoS ONE 5(12): e15165. doi:10.1371/journal.pone.0015165 http://www.plosone.org/article/info%3Adoi%2F10.1371%2Fjournal.pone.0015165

The June 2010 PluriNetWork described in the paper can be found at http://www.ibima.med.uni-rostock.de/IBIMA/PluriNetWork/ . The PluriNetWork at WikiPathWays started with the December 2010 version.

Interactions:
- Ins1 leads to Insr (PMID 19890980, 11742412)
- Insr leads to Irs1 (PMID 19890980, 11742412)
- Irs1 leads to Pik3cd (PMID 19890980, 11742412)
- Pik3cd inhibits Gsk3b (PMID 17073552, 15328362)
- Pik3cd leads to Frap1 (Mtor) (PMID 17625255, 16246160)
- Pik3cd leads to Akt1 (PMID 17183653, 17215298)
- Gsk3b -- Apc (PMID 17073552)
- Gsk3b -- Axin1 (PMID 17073552)
- Gsk3b inhibits Ctnnb1 (PMID 17073552)
- Gsk3b leads to Trp53 (PMID 17073552)
- Gsk3b inhibits Myc (PMID 17073552, 18220859, 15673569)
- Ctnnb1 leads to Tcf3 (Tcf7l1) (PMID 17073552)
- Ctnnb1 -- Nr5a2 (PMID 18274628)
- Ctnnb1 -- Pou5f1 (PMID 17196549)
- Tcf3 (Tcf7l1) inhibits Nodal (PMID 18467660)
- Tcf3 (Tcf7l1) inhibits Id1 (PMID 18467660)
- Tcf3 (Tcf7l1) leads to Ccnd1 (PMID 17073552)
- Tcf3 (Tcf7l1) -- Lef1 (PMID 17073552)
- Tcf3 (Tcf7l1) leads to Tcf3 (Tcf7l1) (PMID 17073552)
- Tcf3 (Tcf7l1) leads to Stat3 (PMID 16330017, 17879059)
- Tcf3 (Tcf7l1) inhibits Gbx2 (PMID 18467660)
- Tcf3 (Tcf7l1) leads to Dnmt3a (PMID 19427042)
- Tcf3 (Tcf7l1) leads to Myc (PMID 17073552)
- Tcf3 (Tcf7l1) leads to Dnmt3b (PMID 19427042)
- Tcf3 (Tcf7l1) inhibits Sox2 (PMID 18347094)
- Tcf3 (Tcf7l1) inhibits Sin3a (PMID 18467660)
- Tcf3 (Tcf7l1) inhibits Pou5f1 (PMID 18347094, 17879059, 18467660)
- Tcf3 (Tcf7l1) inhibits Nanog (PMID 17211451, 18347094, 17879059, 16894029)
- Tcf3 (Tcf7l1) inhibits Phc1 (PMID 18467660)
- Tcf3 (Tcf7l1) inhibits Tbx3 (PMID 20139965, 18467660)
- Nodal -- Acvr1c (PMID 17182901)
- Nodal -- Tgfbr1 (PMID 17182901)
- Nodal -- Acvr1b (PMID 17182901)
- Acvr1c leads to Smad2 (PMID 17182901)
- Acvr1c leads to Smad3 (PMID 17182901)
- Smad3 leads to Cdk2ap1 (PMID 19117947)
- Cdk2ap1 -- Mbd2 (PMID 19117947)
- Cdk2ap1 inhibits Cdk2 (PMID 19564334)
- Cdk2ap1 inhibits Pou5f1 (PMID 19117947)
- Pou5f1 inhibits Dkk1 (PMID 16518401)
- Pou5f1 -- Parp1 (PMID 20362542)
- Pou5f1 leads to Rbpj (PMID 17940043)
- Pou5f1 leads to Fgf4 (PMID 18295569, 1723621)
- Pou5f1 -- Cad (PMID 20362542)
- Pou5f1 inhibits Cdkn1a (PMID 19968627)
- Pou5f1 -- Ppp2r1a (PMID 20362542)
- Pou5f1 leads to Trp53 (PMID 17579724)
- Pou5f1 leads to Klf2 (PMID 19951688)
- Pou5f1 -- Arid3b (PMID 20362542)
- Pou5f1 leads to Tle4 (PMID 17940043)
- Pou5f1 -- Klf4 (PMID 20362542)
- Pou5f1 leads to Lefty1 (PMID 16954384)
- Pou5f1 leads to Kdm3a (PMID 17938240)
- Pou5f1 -- Ctbp2 (PMID 20362542)
- Pou5f1 -- Ctbp1 (PMID 20362542)
- Pou5f1 leads to Kdm4c (PMID 17938240)
- Pou5f1 -- Dnmt3a (PMID 20362542)
- Pou5f1 -- Hells (PMID 20362542)
- Pou5f1 inhibits Fos (PMID 20019792)
- Pou5f1 -- Dnmt3l (PMID 20362542)
- Pou5f1 leads to Rif1 (PMID 17940043)
- Pou5f1 -- Sall1 (PMID 20362542)
- Pou5f1 leads to Sall1 (PMID 17940043)
- Pou5f1 -- Sall4 (PMID 18454139, 20362542)
- Pou5f1 -- Smarcc1 (PMID 20362542)
- Pou5f1 -- Sall3 (PMID 20362542)
- Pou5f1 -- Smarca4 (PMID 20362542)
- Pou5f1 leads to Nr0b1 (PMID 17940043)
- Pou5f1 -- Kpna2 (PMID 20362542)
- Pou5f1 -- Mbd3 (PMID 20362542)
- Pou5f1 -- Mta1 (PMID 20362542)
- Pou5f1 -- Chd4 (PMID 20362542)
- Pou5f1 leads to Sox2 (PMID 18555785, 17940043, 15988017)
- Pou5f1 -- Gatad2b (PMID 18454139, 20362542)
- Pou5f1 -- Ogt (PMID 20362542)
- Pou5f1 -- Smarca5 (PMID 20362542)
- Pou5f1 -- Cubn (PMID 20362542)
- Pou5f1 -- P4ha1 (PMID 20362542)
- Pou5f1 leads to Dppa4 (PMID 18366076)
- Pou5f1 -- Trim28 (PMID 20508149)
- Pou5f1 leads to Utf1 (PMID 17215298)
- Pou5f1 -- Rcor2 (PMID 20362542)
- Pou5f1 leads to Rcor2 (PMID 17940043)
- Pou5f1 -- Spp1 (PMID 9649510)
- Pou5f1 -- Hcfc1 (PMID 20362542)
- Pou5f1 -- Ddb1 (PMID 20362542)
- Pou5f1 inhibits Hdac4 (PMID 20506506)
- Pou5f1 -- Hnrnpu (PMID 20362542)
- Pou5f1 inhibits Pou5f1 (PMID 16790525, 15988017)
- Pou5f1 inhibits Stk40 (PMID 20080709)
- Pou5f1 -- Phf17 (Jade1) (PMID 20362542)
- Pou5f1 -- Dhx9 (PMID 20362542)
- Pou5f1 -- Tcfe3 (Tfe3) (PMID 20362542)
- Pou5f1 -- Trim33 (PMID 20362542)
- Pou5f1 -- Trim24 (PMID 20362542)
- Pou5f1 -- Hira (PMID 20362542)
- Pou5f1 -- Mitf (PMID 20362542)
- Pou5f1 -- Cabin1 (PMID 20362542)
- Pou5f1 -- Tcfeb (Tfeb) (PMID 20362542)
- Pou5f1 -- Ssrp1 (PMID 20362542)
- Pou5f1 -- Creb1 (PMID 20362542)
- Pou5f1 leads to Zfp219 (PMID 17940043)
- Pou5f1 -- Atf2 (PMID 20362542)
- Pou5f1 leads to Nanog (PMID 15860457, 17940043, 18555785, 17211451)
- Pou5f1 inhibits Xist (PMID 18802003, 19542351)
- Pou5f1 -- Xite (Rr18) (PMID 19536159)
- Pou5f1 -- Pax6 (Elp4) (PMID 16153702)
- Pou5f1 leads to Tsix (PMID 19536159)
- Pou5f1 -- Zic2 (PMID 20362542)
- Pou5f1 -- Ctcf (PMID 19536159)
- Pou5f1 leads to Zic3 (PMID 17267691)
- Pou5f1 leads to Rest (PMID 17073552, 17579724)
- Pou5f1 leads to Tcfap2c (Tfap2c) (PMID 17940043)
- Pou5f1 leads to Otx2 (PMID 17940043)
- Pou5f1 leads to Zscan10 (PMID 17344211)
- Pou5f1 -- Kdm1a (PMID 20362542)
- Pou5f1 leads to Tcf7 (PMID 17940043)
- Pou5f1 leads to Rybp (PMID 17940043)
- Pou5f1 leads to Phc1 (PMID 17579724, 17940043)
- Pou5f1 inhibits Cdx2 (PMID 16325584, 16980957, 17215298)
- Pou5f1 leads to Eed (PMID 18201968)
- Pou5f1 leads to Mtf2 (PMID 20144788)
- Pou5f1 leads to Zfp42 (PMID 16714766)
- Dkk1 inhibits Lrp5 (PMID 17073552)
- Lrp5 -- Fzd1 (PMID 17073552)
- Fzd1 leads to Dvl1 (PMID 17073552)
- Dvl1 inhibits Gsk3b (PMID 17073552)
- Parp1 leads to Fgf4 (PMID 19531481)
- Parp1 leads to Sox2 (PMID 19531481)
- Fgf4 leads to Fgfr1 (PMID 18220859)
- Fgfr1 leads to Grb2 (PMID 18220859)
- Fgfr1 leads to Pik3cd (PMID 18220859)
- Grb2 -- Ptpn11 (PMID 18220859)
- Grb2 leads to Gab1 (PMID 18220859)
- Ptpn11 leads to Map2k1 (PMID 16227977)
- Ptpn11 leads to Pik3cd (PMID 18220859)
- Map2k1 leads to Mapk3 (PMID 18220859)
- Mapk3 leads to Hif1a (PMID 18562239)
- Mapk3 leads to Myc
- Mapk3 leads to Fos (PMID 18562239)
- Hif1a -- Notch1 (PMID 19900215)
- Hif1a inhibits Lifr (PMID 17360716)
- Hif1a leads to Lef1 (PMID 19900215)
- Hif1a leads to Tcf3 (Tcf7l1) (PMID 19900215)
- Notch1 leads to Rras (PMID 18627319)
- Notch1 -- Rbpj (PMID 10747963)
- Notch1 leads to Itgb1 (PMID 18627319)
- Rras leads to Itgb1 (PMID 18627319)
- Itgb1 leads to Notch1 (PMID 18627319)
- Itgb1 leads to Hras1 (PMID 18627319)
- Hras1 leads to Itgb1 (PMID 18627319)
- Hras1 leads to Raf1 (PMID 18220859)
- Hras1 leads to Pik3cd (PMID 18627319, 18220859)
- Raf1 leads to Map2k1 (PMID 18220859)
- Lifr -- Il6st (PMID 16227977)
- Lifr leads to Jak1 (PMID 16227977)
- Lifr -- Ptpn11 (PMID 18220859)
- Il6st -- Ptpn11 (PMID 18220859, 16227977)
- Il6st leads to Stat3 (PMID 9649508)
- Stat3 leads to Smad7 (PMID 19544440)
- Stat3 leads to Wnt5a (PMID 17634527)
- Stat3 leads to Sgk1 (PMID 19544440)
- Stat3 leads to Aes (Tle5) (PMID 16099994)
- Stat3 leads to Ccnd1 (PMID 19506034)
- Stat3 leads to Pim1 (PMID 19544440)
- Stat3 leads to Klf5 (PMID 19544440)
- Stat3 leads to Tle4 (PMID 17940043, 15673569)
- Stat3 leads to Klf4 (PMID 19544440, 19571885)
- Stat3 leads to Kdm3a (PMID 16988490)
- Stat3 leads to Pim3 (PMID 19544440)
- Stat3 leads to Myc (PMID 15673569, 17215298)
- Stat3 leads to Ocln (PMID 19544440)
- Stat3 leads to Sall4 (PMID 19151334)
- Stat3 leads to Icam1 (PMID 19544440)
- Stat3 leads to Sox2 (PMID 17940043, 18447642)
- Stat3 leads to Pou5f1 (PMID 19030024)
- Stat3 leads to Nanog (PMID 19030024, 16801560)
- Stat3 leads to Nanog (PMID 16801560)
- Stat3 leads to Phc1 (PMID 17940043)
- Stat3 leads to Eed (PMID 18201968)
- Wnt5a leads to Fzd1 (PMID 17634527)
- Sgk1 inhibits Nedd4l (PMID 19917253)
- Nedd4l inhibits Smad2 (PMID 19917253)
- Nedd4l inhibits Smad3 (PMID 19917253)
- Klf5 inhibits Fgf5 (PMID 18264089)
- Klf5 leads to Esrrb (PMID 18264089)
- Klf5 inhibits Perp (PMID 20875108)
- Klf5 inhibits E130012A19Rik (Epop) (PMID 20875108)
- Klf5 inhibits Igfbp3 (PMID 20875108)
- Klf5 inhibits Dgka (PMID 20875108)
- Klf5 inhibits Bcam (PMID 20875108)
- Klf5 inhibits Fam129a (Niban1) (PMID 20875108)
- Klf5 inhibits 1600029D21Rik (Plet1) (PMID 20875108)
- Klf5 inhibits Hck (PMID 20875108)
- Klf5 -- Mta2 (PMID 18983969)
- Klf5 leads to Pou5f1 (PMID 18653541)
- Klf5 leads to Nanog (PMID 18264089, 18653541)
- Esrrb inhibits Dkk1 (PMID 20019792)
- Esrrb leads to Rbpj (PMID 17940043)
- Esrrb leads to Fgf4 (PMID 20019792)
- Esrrb leads to Tcfcp2l1 (Tfcp2l1) (PMID 20019792)
- Esrrb leads to Klf4 (PMID 19136965)
- Esrrb inhibits Fos (PMID 20019792)
- Esrrb leads to Esrrb (PMID 19136965)
- Esrrb leads to Sall1 (PMID 17940043)
- Esrrb leads to Sox2 (PMID 17940043, 19136965)
- Esrrb leads to Pou5f1 (PMID 18555785, 18957414)
- Esrrb leads to Nanog (PMID 18662995)
- Esrrb leads to Rybp (PMID 17940043)
- Esrrb leads to Etv5 (PMID 17940043)
- Esrrb leads to Phc1 (PMID 17940043)
- Tcfcp2l1 (Tfcp2l1) leads to Klf4 (PMID 18555785)
- Tcfcp2l1 (Tfcp2l1) leads to Pou5f1 (PMID 18555785)
- Klf4 inhibits Fgf5 (PMID 18264089)
- Klf4 inhibits Trp53 (PMID 16244670)
- Klf4 leads to Klf4 (PMID 19030024)
- Klf4 leads to Lefty1 (PMID 16954384)
- Klf4 leads to Myc (PMID 19030024)
- Klf4 leads to Esrrb (PMID 18264089)
- Klf4 -- Smarca4 (PMID 20305087)
- Klf4 leads to Sox2 (PMID 19030024, 19816951)
- Klf4 leads to Pou5f1 (PMID 18555785, 19816951)
- Klf4 leads to Nanog (PMID 18555785, 18264089, 20071344)
- Trp53 leads to Cdkn1a (PMID 15713654)
- Trp53 -- Klf4 (PMID 10749849)
- Trp53 inhibits Nanog (PMID 17211451, 17073552, 15619621)
- Nanog leads to Smad7 (PMID 19544440)
- Nanog inhibits Dkk1 (PMID 16518401)
- Nanog leads to Rbpj (PMID 17940043)
- Nanog leads to Fgf4 (PMID 20019792)
- Nanog leads to Sgk1 (PMID 19544440)
- Nanog inhibits Smad1 (PMID 16801560)
- Nanog leads to Pim1 (PMID 19544440)
- Nanog leads to Klf5 (PMID 19544440)
- Nanog leads to Tle4 (PMID 17940043)
- Nanog leads to Klf4 (PMID 19544440)
- Nanog inhibits Nfkb1 (PMID 18223644)
- Nanog -- Rif1 (PMID 17093407)
- Nanog leads to Esrrb (PMID 17940043, 18662995)
- Nanog -- Esrrb (PMID 18957414)
- Nanog leads to Ocln (PMID 19544440)
- Nanog leads to Sall1 (PMID 17940043)
- Nanog -- Sall4 (PMID 19542351, 16840789)
- Nanog leads to Sall4 (PMID 17215298)
- Nanog leads to Kat5 (PMID 18614019)
- Nanog -- Smarca2 (PMID 18454139)
- Nanog -- Smarca4 (PMID 18454139)
- Nanog leads to Nr0b1 (PMID 17940043, 20937355)
- Nanog -- Nr0b1 (PMID 17093407)
- Nanog -- Pbrm1 (PMID 18454139)
- Nanog -- Mta1 (PMID 18454139)
- Nanog -- Gatad2b (PMID 18454139)
- Nanog -- Pml (PMID 18454139)
- Nanog -- Zfp281 (PMID 17093407, 18757296)
- Nanog -- Sin3a (PMID 18454139)
- Nanog -- Pou5f1 (PMID 17093407)
- Nanog leads to Pou5f1 (PMID 18555785, 17940043, 18957414)
- Nanog leads to Nanog (PMID 18555785)
- Nanog inhibits Xist (PMID 18802003, 19542351)
- Nanog leads to Pax6 (Elp4) (PMID 20019792)
- Nanog leads to Zic3 (PMID 17267691)
- Nanog inhibits Rel (PMID 18223644)
- Nanog inhibits Rela (PMID 18223644)
- Nanog leads to Tcfap2c (Tfap2c) (PMID 17940043)
- Nanog inhibits Relb (PMID 18223644)
- Nanog -- Kdm1a (PMID 18454139)
- Nanog leads to Rybp (PMID 17940043)
- Nanog leads to Etv5 (PMID 17940043)
- Nanog leads to Phc1 (PMID 17940043)
- Nanog inhibits Gata6 (PMID 17215298)
- Nanog inhibits Cdx2 (PMID 19564890)
- Nanog -- Nacc1 (PMID 17093407)
- Nanog leads to Mtf2 (PMID 20144788)
- Nanog leads to Zfp42 (PMID 16714766)
- Nanog leads to Tbx3 (PMID 20139965)
- Smad1 -- Smad4 (PMID 17073552)
- Smad1 inhibits Dpysl2 (PMID 19926752)
- Smad1 leads to Id1 (PMID 17073552, 17879059)
- Smad1 inhibits Kdm6b (PMID 19926752)
- Smad1 leads to Mycn (PMID 18555785)
- Smad1 leads to Sox2 (PMID 18555785)
- Smad1 leads to Pou5f1 (PMID 18555785)
- Smad1 -- Nanog (PMID 19542351)
- Smad4 leads to Cdk2ap1 (PMID 19117947)
- Sox2 leads to Rbpj (PMID 17940043)
- Sox2 leads to Fgf4 (PMID 18792115, 7590241)
- Sox2 leads to Tle4 (PMID 17940043)
- Sox2 leads to Lefty1 (PMID 16954384)
- Sox2 inhibits Fos (PMID 20019792)
- Sox2 leads to Rif1 (PMID 17940043)
- Sox2 leads to Sall1 (PMID 17940043)
- Sox2 leads to Nr5a2 (PMID 17515932)
- Sox2 leads to Fbxo15 (PMID 12665572)
- Sox2 leads to Nr0b1 (PMID 17940043)
- Sox2 leads to Pou2f1 (PMID 16227977)
- Sox2 inhibits Nr2f2 (PMID 17515932)
- Sox2 leads to Sox2 (PMID 18555785, 15988017)
- Sox2 leads to Dppa4 (PMID 18366076)
- Sox2 leads to Utf1 (PMID 17215298)
- Sox2 leads to Rcor2 (PMID 17940043)
- Sox2 leads to Pou5f1 (PMID 18555785, 17940043, 15988017, 15557334)
- Sox2 -- Pou5f1 (PMID 15557334)
- Sox2 leads to Nanog (PMID 15860457, 17940043, 18555785, 15743839)
- Sox2 inhibits Xist (PMID 18802003, 19542351)
- Sox2 -- Xite (Rr18) (PMID 19536159)
- Sox2 leads to Pax6 (Elp4) (PMID 20019792)
- Sox2 leads to Zic3 (PMID 17267691)
- Sox2 leads to Rest (PMID 17579724)
- Sox2 leads to Tcfap2c (Tfap2c) (PMID 17940043)
- Sox2 leads to Otx2 (PMID 17940043)
- Sox2 leads to Zscan10 (PMID 17344211)
- Sox2 leads to Tcf7 (PMID 17940043)
- Sox2 leads to Rybp (PMID 17940043)
- Sox2 leads to Phc1 (PMID 17940043)
- Sox2 leads to Zfp42 (PMID 16714766)
- Fos leads to Stat3 (PMID 19282476)
- Rif1 -- Nr5a2 (PMID 20096661)
- Nr5a2 leads to Rbpj (PMID 17940043)
- Nr5a2 -- Klf2 (PMID 20096661)
- Nr5a2 -- Klf5 (PMID 20096661)
- Nr5a2 leads to Tle4 (PMID 17940043)
- Nr5a2 -- Mycn (PMID 20096661)
- Nr5a2 -- Myc (PMID 20096661)
- Nr5a2 -- Mybl2 (PMID 20096661)
- Nr5a2 leads to Rif1 (PMID 17940043)
- Nr5a2 leads to Sall1 (PMID 17940043)
- Nr5a2 leads to Nr0b1 (PMID 17940043, 20937355)
- Nr5a2 leads to Pou5f1 (PMID 18274628, 15831456, 20943815)
- Nr5a2 leads to Zfp219 (PMID 17940043)
- Nr5a2 leads to Nanog (PMID 20096661)
- Nr5a2 leads to Otx2 (PMID 17940043)
- Nr5a2 -- Zscan10 (PMID 20096661)
- Nr5a2 leads to Rybp (PMID 17940043)
- Nr5a2 leads to Etv5 (PMID 17940043)
- Nr5a2 leads to Phc1 (PMID 17940043)
- Nr5a2 -- Tbx3 (PMID 20096661)
- Nr5a2 -- Zfp57 (PMID 20096661)
- Klf2 inhibits Fgf5 (PMID 18264089)
- Klf2 leads to Esrrb (PMID 18264089)
- Klf2 leads to Nanog (PMID 18264089)
- Myc leads to Klf4 (PMID 19030024)
- Myc leads to Sox2 (PMID 19030024)
- Myc leads to Pou5f1 (PMID 19030024)
- Mybl2 leads to Pou5f1 (PMID 18575582)
- Sall1 -- Sall4 (PMID 16790473)
- Sall4 inhibits Pten (PMID 19440552)
- Sall4 leads to Klf4 (PMID 19060217)
- Sall4 leads to Myc (PMID 19060217)
- Sall4 inhibits Sall1 (PMID 19440552)
- Sall4 inhibits Sall4 (PMID 20505821)
- Sall4 -- Hdac2 (PMID 19440552)
- Sall4 -- Mta2 (PMID 19440552)
- Sall4 -- Hdac1 (PMID 19440552)
- Sall4 leads to Pou5f1 (PMID 16980957, 17579724, 20505821)
- Sall4 leads to Nanog (PMID 16980957, 16840789)
- Pten inhibits Pik3cd (PMID 18220859)
- Hdac2 -- Klf5 (PMID 18983969)
- Hdac2 -- Mta2 (PMID 18983969)
- Hdac2 -- Pou5f1 (PMID 18454139)
- Hdac2 -- Nanog (PMID 18454139)
- Mta2 -- Pou5f1 (PMID 18454139, 20362542)
- Mta2 -- Nanog (PMID 18454139)
- Hdac1 inhibits Cdkn1a (PMID 20028735)
- Hdac1 -- Myc (PMID 11585818)
- Hdac1 -- Hdac2 (PMID 18454139)
- Hdac1 -- Trim28 (PMID 11585818)
- Hdac1 -- Pou5f1 (PMID 18454139)
- Hdac1 -- Nanog (PMID 18454139)
- Trim28 -- Stat3 (PMID 19079543)
- Trim28 -- Myc (PMID 11585818)
- Trim28 -- Crebbp (PMID 20508149)
- Trim28 -- Smarcad1 (PMID 20508149)
- Trim28 -- Nanog (PMID 18454139)
- Nr0b1 -- Nr5a2 (PMID 20943815)
- Nr0b1 inhibits Pou5f1 (PMID 19528230)
- Zfp219 -- Pou5f1 (PMID 17093407, 20362542)
- Zscan10 leads to Klf5 (PMID 19740739)
- Zscan10 leads to Klf4 (PMID 19740739)
- Zscan10 -- Sox2 (PMID 19740739)
- Zscan10 leads to Pou5f1 (PMID 17628018, 19740739)
- Zscan10 leads to Nanog (PMID 17628018)
- Zscan10 leads to Zscan10 (PMID 17628018)
- Zscan10 leads to Kdm5c (PMID 19740739)
- Rybp -- Pou5f1 (PMID 17093407)
- Etv5 leads to Rbpj (PMID 17940043)
- Etv5 leads to Sall1 (PMID 17940043)
- Etv5 leads to Nr0b1 (PMID 17940043)
- Etv5 leads to Rybp (PMID 17940043)
- Nr2f2 -- Pou5f1 (PMID 18295576, 8289793)
- Zic3 leads to Nanog (PMID 17267691)
- Tcf7 leads to Sall1 (PMID 17940043)
- Tcf7 leads to Pou5f1 (PMID 17940043)
- Tcf7 leads to Otx2 (PMID 17940043)
- Tcf7 leads to Phc1 (PMID 17940043)
- Nfkb1 leads to Shh (PMID 17989703)
- Mta1 -- Mta2 (PMID 18454139)
- Zfp281 -- Sox2 (PMID 17093407, 18757296)
- Zfp281 -- Pou5f1 (PMID 17093407, 18757296)
- Zfp281 leads to Nanog (PMID 18757296)
- Gata6 leads to Nr6a1 (Ep300) (PMID 17215298)
- Gata6 inhibits Nanog (PMID 17215298)
- Gata6 leads to Gata6 (PMID 17215298)
- Nr6a1 (Ep300) inhibits Sox2 (PMID 17215298, 18274628)
- Nr6a1 (Ep300) inhibits Pou5f1 (PMID 11702949, 18274628, 18295576, 17215298)
- Nr6a1 (Ep300) inhibits Nanog (PMID 18274628)
- Cdx2 -- Nr6a1 (Ep300) (PMID 17215298)
- Cdx2 inhibits Pou5f1 (PMID 16325584)
- Cdx2 inhibits Nanog (PMID 19564890)
- Cdx2 leads to Cdx2 (PMID 17215298)
- Mtf2 -- Suz12 (PMID 20123894, 20144788)
- Mtf2 -- Eed (PMID 20123894)
- Mtf2 -- Rbbp7 (PMID 20123894)
- Mtf2 -- Ezh2 (PMID 20123894, 20144788)
- Suz12 -- Eed (PMID 20123894)
- Suz12 -- Ezh2 (PMID 20123894, 20075857)
- Suz12 inhibits Tbx3
- Eed -- Ezh1 (PMID 9584197)
- Eed -- Ezh2 (PMID 9584197)
- Ezh2 -- Jarid2 (PMID 20075857)
- Ezh2 inhibits Tbx3 (PMID 20144788)
- Jarid2 -- Suz12 (PMID 20075857)
- Jarid2 -- Ezh2 (PMID 20123894)
- Rbbp7 -- Rbbp4 (PMID 20123894)
- Rbbp7 -- Suz12 (PMID 20123894)
- Rbbp7 -- Eed (PMID 20123894)
- Rbbp7 -- Ezh2 (PMID 20123894)
- Kdm3a leads to Tcfcp2l1 (Tfcp2l1) (PMID 17938240)
- Kdm3a leads to Tcl1 (PMID 17938240)
- Kdm3a leads to Zfp57 (PMID 17938240)
- Tcl1 leads to Akt1 (PMID 17215298)
- Tcl1 leads to Pou5f1 (PMID 17183653)
- Akt1 leads to Raf1 (PMID 10383138)
- Akt1 inhibits Gsk3b (PMID 18220859)
- Jak1 leads to Stat3 (PMID 19571885)
- Gab1 leads to Pik3cd (PMID 18220859)
- Cad leads to Cdkn1a (PMID 20160104)
- Ppp2r1a -- Nkd1 (PMID 17372190)
- Ctbp1 -- Tcf3 (Tcf7l1) (PMID 18467660)
- Kdm4c leads to Nanog (PMID 17938240)
- Dnmt3a -- Dnmt3b (PMID 17938196)
- Dnmt3a -- Nr6a1 (Ep300) (PMID 16631596)
- Dnmt3b -- Nr6a1 (Ep300) (PMID 16631596)
- Hells -- Dnmt3a (PMID 19650037)
- Hells -- Dnmt3b (PMID 19650037)
- Dnmt3l leads to Dnmt3a (PMID 16570849)
- Dnmt3l leads to Dnmt3b (PMID 16570849)
- Mbd3 -- Cdk2ap1 (PMID 19117947)
- Mbd3 -- Mta1 (PMID 16462733)
- Mbd3 -- Chd4 (PMID 19888462)
- Mbd3 -- Mta2 (PMID 16462733)
- Mbd3 -- Hdac1 (PMID 16462733)
- Chd4 -- Sall4 (PMID 19440552)
- Spp1 -- Sox2 (PMID 9649510)
- Stk40 -- Rcn2 (PMID 20080709)
- Trim24 inhibits Trp53 (PMID 19556538)
- Tgfbr1 leads to Smad2 (PMID 17182901)
- Tgfbr1 leads to Smad3 (PMID 17182901)
- Acvr1b leads to Smad2 (PMID 17182901)
- Acvr1b leads to Smad3 (PMID 17182901)
- Tgfb1 -- Acvr1c (PMID 17182901)
- Tgfb1 -- Tgfbr1 (PMID 17182901)
- Tgfb1 -- Acvr1b (PMID 17182901)
- Inhbb -- Acvr1c (PMID 17182901)
- Inhbb -- Tgfbr1 (PMID 17182901)
- Inhbb -- Acvr1b (PMID 17182901)
- Cer1 inhibits Wnt3a (PMID 17073552)
- Wnt3a leads to Fzd1 (PMID 17073552)
- Lif -- Lifr (PMID 16227977)
- Socs1 (Socs2) inhibits Jak1 (PMID 15501218)
- Sos1 -- Grb2 (PMID 18220859)
- Sos1 leads to Hras1 (PMID 18220859)
- Ptprs inhibits Fgfr1 (PMID 16908534)
- Smurf1 inhibits Smad1 (PMID 19917253, 17289590)
- Rbl2 inhibits Dnmt3a (PMID 18311151)
- Rbl2 inhibits Dnmt3b (PMID 18311151)
- Eras leads to Pik3cd (PMID 17625255, 18220859, 17215298, 12774123)
- Gadd45gip1 leads to Stat3 (PMID 19079543)
- Psen1 inhibits Ctnnb1 (PMID 18923680)
- Tert -- Ctnnb1 (PMID 19571879)
- Cdkn2a inhibits Mdm2 (PMID 19668188)
- Mdm2 inhibits Trp53 (PMID 19668188, 20542030)
- Usp7 inhibits Trp53 (PMID 20542030)
- Cdh1 -- Ctnnb1 (PMID 15501218)
- Brca1 inhibits Lef1 (PMID 19340312)
- Rtn4r leads to Stat3 (PMID 19400741)
- Gadd45a -- Ercc5 (PMID 17268471)
- Gadd45a -- Trp53 (PMID 7973727)
- Casp3 inhibits Dffa (PMID 12655299)
- Casp3 inhibits Nanog (PMID 18522852)
- Dffa inhibits Cad (PMID 12655299)
- Pias2 inhibits Stat3 (PMID 18923680)
- Mapk1 leads to Smad1 (PMID 17289590)
- Mapk1 leads to Myc
- Ncoa1 leads to Stat3 (PMID 19079543)
- Carm1 (Yipf2) -- Sox2 (PMID 19544422)
- Carm1 (Yipf2) -- Pou5f1 (PMID 19544422)
- Carm1 (Yipf2) -- Nanog (PMID 19544422)
- Twist1 inhibits Nfkb1 (PMID 16293629)
- Uhrf1 -- Dnmt1 (PMID 17673620)
- Uhrf1 -- Dnmt3a (PMID 19798101)
- Uhrf1 -- Dnmt3b (PMID 19798101)
- Dnmt1 -- Dnmt3b (PMID 19650037)
- Tle2 -- Tcf3 (Tcf7l1) (PMID 18467660)
- Kdm6a -- Mll2 (Kmt2d) (PMID 17713478)
- Nme2 inhibits Myc (PMID 19427291)
- Terf2 -- Rif1 (PMID 15042697)
- Ehmt1 -- Ehmt2 (PMID 19603040)
- Ehmt2 inhibits Dnmt3l (PMID 18953337)
- Ehmt2 inhibits Pou5f1 (PMID 16415856)
- Ehmt2 inhibits Nanog (PMID 18953337)
- Ep400 -- Kat5 (PMID 18614019)
- Xpo4 leads to Sox2 (PMID 19349578)
- Dazl leads to Grsf1 (PMID 18462695)
- Ipo9 leads to Sox2 (PMID 19349578)
- Ipo7 -- Kpnb1 (PMID 19349578)
- Kpnb1 leads to Sox2 (PMID 19349578)
- Nr2f1 inhibits Pou5f1 (PMID 18295576, 8289793)
- Nr2f6 inhibits Pou5f1 (PMID 8289793)
- Ewsr1 leads to Pou5f1 (PMID 15917470)
- Ewsr1 -- Pou5f1 (PMID 17093407)
- Nr2c1 inhibits Pou5f1 (PMID 17187077)
- Gatad2a -- Gatad2b (PMID 18454139)
- Gatad2a -- Pou5f1 (PMID 18454139, 20362542)
- Gatad2a -- Nanog (PMID 18454139)
- Pias4 inhibits Pou5f1 (PMID 17991485)
- Prkaca leads to Pou5f1 (PMID 19221599)
- Sf1 leads to Pou5f1 (PMID 10692469)
- Ube2i leads to Pou5f1 (PMID 17496161)
- Sumo1 inhibits Pou5f1 (PMID 17496161)
- Nobox leads to Pou5f1 (PMID 16997917)
- Nobox leads to Gdf9 (PMID 16997917)
- Wwp2 inhibits Pou5f1 (PMID 15047715, 19997087)
- Foxd3 leads to Pou5f1 (PMID 16790525)
- Foxd3 leads to Nanog (PMID 17211451, 16790525)
- Med12 leads to Nanog (PMID 19036726)
- Zmym2 -- Nanog (PMID 18436640)
- Zfp143 -- Pou5f1 (PMID 18687992)
- Zfp143 leads to Nanog (PMID 18687992)
- T leads to Nanog (PMID 16801560)
- Satb2 leads to Nanog (PMID 19933152)
- Satb2 inhibits Satb1 (PMID 19933152)
- Satb1 inhibits Nanog (PMID 19933152)
- Hand2 inhibits Nanog (PMID 19785992)
- Tet1 leads to Nanog (PMID 20639862)
- Pin1 leads to Nanog (PMID 20622153)
- Yy1 -- Sox2 (PMID 19536159)
- Yy1 -- Tsix (PMID 17218270)
- Yy1 -- Ctcf (PMID 19536159)
- Setdb1 (Cers2) inhibits Pou5f1 (PMID 19884257, 19811652)
- Setdb1 (Cers2) inhibits Tcfap2a (Tfap2a) (PMID 19884257)
- Setdb1 (Cers2) inhibits Cdx2 (PMID 19811652, 19884257)
- Rnf2 -- Pou5f1 (PMID 18339675)
- Sp3 leads to Nanog (PMID 16541131)
- Myod1 -- Ep300 (PMID 16954384)
- Myod1 -- Sp1 (PMID 16954384)
- Myod1 leads to Mef2d (PMID 15930108)
- Myod1 leads to Mef2c (PMID 15930108)
- Ep300 leads to Ccnd1 (PMID 19506034)
- Ep300 -- Cd44 (PMID 19506034)
- Ep300 -- Stat3 (PMID 19506034)
- Ep300 -- Klf4 (PMID 17908689)
- Ep300 -- Myc (PMID 16287840)
- Ep300 leads to Nanog (PMID 19150979)
- Cd44 leads to Ccnd1 (PMID 19506034)
- Cd44 -- Stat3 (PMID 19506034)
- Sp1 -- Pou5f1 (PMID 19542351, 20362542)
- Sp1 leads to Nanog (PMID 16541131)
- Zfx leads to Tcl1 (PMID 17448993)
- Zfx leads to Tbx3 (PMID 17448993)
- Atrx -- H3f3a (PMID 20110566)
- Nppb -- Npr1 (PMID 19399180)
- Tpo leads to Mpl (PMID 12372629)
- Lyar -- Ncl (Nucleolin) (PMID 19489080)
- Bmp4 leads to Acvr1 (PMID 15075392)
- Acvr1 -- Bmpr2 (PMID 15075392)
- Acvr1 -- Smad1 (PMID 17073552)
- Cdc73 -- Leo1 (PMID 19821493, 19345177)
- Cdc73 -- Ctr9 (PMID 19821493, 19345177)
- Leo1 -- Ctr9 (PMID 19821493, 19345177)
- Leo1 -- Paf1 (PMID 19821493, 19345177)
- Ctr9 leads to Bmp4 (PMID 19345177)
- Ctr9 -- Wdr61 (Skic8) (PMID 19345177, 19821493)
- Ctr9 -- Paf1 (PMID 19821493, 19345177)
- Ctr9 leads to Klf4 (PMID 19345177)
- Ctr9 leads to Esrrb (PMID 19345177)
- Ctr9 leads to Sox2 (PMID 19345177)
- Ctr9 leads to Pou5f1 (PMID 19345177)
- Ctr9 leads to Nanog (PMID 19345177)
- Ctr9 leads to Tcl1 (PMID 19345177)
- Wdr61 (Skic8) -- Cdc73 (PMID 19345177, 19821493)
- Wdr61 (Skic8) -- Leo1 (PMID 19345177, 19821493)
- Paf1 -- Cdc73 (PMID 19821493)
- Paf1 leads to Sox2 (PMID 19345177)
- Paf1 leads to Pou5f1 (PMID 19345177, 19821493)
- Paf1 leads to Nanog (PMID 19345177)
- Thap11 -- Thap11 (PMID 18585351)
- Thap11 -- Hcfc1 (PMID 18585351)

Also drawn, without a connecting line: Prkcc (Prkcg); Rock2; Rock1; Smo

Genes and proteins (291): Smarcad1, Crebbp, Rel, Ctbp1, Tert, Cdkn2a, Mdm2, Cdkn1a, Zfp143, Nr2f2, Nr2f1, Sp1, Xist, Mpl, Fgf4, Tfcp2l1, Mycn, Bmpr2, Smad4, Notch1, Rras, Wnt5a, Pias2, Psen1, Tpo, Dkk1, Cer1, Nfkb1, Lefty1, Ptprs, Fbxo15, Cdk2ap1, Mbd2, Mbd3, Ep400, Ogt, Ube2i, Med12, Hdac2, Trim28, Yy1, Arid3b, Rnf2, Nr5a2, Tcf7, Rcor2, Cubn, Ercc5, Gadd45a, Ep300, Rif1, Zfp281, Nacc1, Nr0b1, Zfx, Mybl2, Klf4, Dhx9, Rest, Thap11, Hcfc1, Pou5f1, Mapk3, Tcl1, Tbx3, Id1, Gata6, Pou2f1, P4ha1, Gab1, Jak1, Socs2, Il6st, Lifr, Lif, Apc, Axin1, Lef1, Zic3, Trim33, Mtor, Akt1, Myc, Cdx2, Ccnd1, Stat3, Sall4, Foxd3, Nanog, Sox2, Ddb1, Trp53, Eras, Pten, Pik3cd, Map2k1, Raf1, Hras, Smad2, Tgfbr1, Nodal, Hnrnpu, Fgfr1, Bmp4, Acvr1, Smad1, Cdh1, Ctnnb1, Tcf7l1, Itgb1, Gsk3b, Dvl1, Hdac4, Jade1, Fzd1, Lrp5, Wnt3a, Ptpn11, Grb2, Zfp42, Utf1, Esrrb, Phc1, Zic2, Etv5, Tfap2c, Otx2, Zfp219, Rybp, Tle4, Rbpj, Sall1, Fos, Paf1, Tfe3, Kat5, Sos1, Inhbb, Tgfb1, Smad7, Ewsr1, Smarcc1, Parp1, Ctcf, Tsix, Mitf, Rr18, Kdm4c, Kdm3a, Zfp57, Kpna2, Casp3, Rtn4r, Cd44, Mapk1, Nme2, Tfeb, Ehmt2, Dnmt3l, Irs1, Insr, Ins1, Shh, Smo, Ehmt1, Gadd45gip1, Ncoa1, Ctbp2, Prkaca, Dnmt3a, Dnmt3b, Tfap2a, Satb1, Satb2, Elp4, Spp1, Pias4, Wwp2, Creb1, Uhrf1, Rcn2, Stk40, Fgf5, Dazl, Grsf1, Tle5, Pim1, Pim3, Ocln, Atf2, Icam1, Brca1, Sumo1, Tet1, T, Gbx2, Nr2f6, Nr2c1, Sf1, Usp7, Cabin1, Pin1, Rock1, Rock2, Prkcg, Epop, Igfbp3, Bcam, Plet1, Perp, Dgka, Hira, Niban1, Hck, Acvr1c, Smarca5, Ssrp1, Sall3, Chd4, H3f3a, Atrx, Nkd1, Ppp2r1a, Nobox, Gdf9, Acvr1b, Mtf2, Rbbp4, Rbbp7, Suz12, Jarid2, Nppb, Npr1, Cad, Dffa, Ezh2, Smad3, Ezh1, Eed, Ipo7, Kpnb1, Xpo4, Ipo9, Sp3, Terf2, Hand2, Dpysl2, Kdm5c, Kdm6b, Kmt2d, Kdm6a, Mef2c, Mef2d, Myod1, Smurf1, Sgk1, Nedd4l, Hif1a, Dppa4, Klf2, Hells, Dnmt1, Ctr9, Leo1, Cdc73, Skic8, Yipf2, Rbl2, Cdk2, Relb, Cers2, Nucleolin, Lyar, Trim24, Twist1, Zscan10, Smarca2, Pml, Kdm1a, Gatad2a, Rela, Smarca4, Gatad2b, Pbrm1, Hdac1, Mta1, Sin3a, Klf5, Mta2, Zmym2, Tle2

Notes on components:
- Smarcad1: full name: SWI/SNF-related, matrix-associated actin-dependent regulator of chromatin, subfamily a, containing DEAD/H box 1
- Crebbp: full name: CREB binding protein
- Rel: full name: reticuloendotheliosis oncogene
- Ctbp1: full name: C-terminal binding protein 1
- Tert: full name: telomerase reverse transcriptase
- Cdkn2a: full name: cyclin-dependent kinase inhibitor 2A
- Mdm2: full name: transformed mouse 3T3 cell double minute 2
- Cdkn1a: full name: cyclin-dependent kinase inhibitor 1A (P21)
- Zfp143: full name: zinc finger protein 143
- Nr2f2: full name: nuclear receptor subfamily 2, group F, member 2
- Nr2f1: full name: nuclear receptor subfamily 2, group F, member 1
- Sp1: full name: trans-acting transcription factor 1
- Xist: full name: inactive X specific transcripts
- Mpl: full name: myeloproliferative leukemia virus oncogene
- Fgf4: full name: fibroblast growth factor 4
- Tcfcp2l1 (Tfcp2l1): full name: transcription factor CP2-like 1
- Mycn: full name: v-myc myelocytomatosis viral related oncogene, neuroblastoma derived (avian)
- Bmpr2: full name: bone morphogenic protein receptor, type II (serine/threonine kinase)
- Smad4: full name: MAD homolog 4 (Drosophila)
- Notch1: full name: Notch gene homolog 1 (Drosophila)
- Rras: full name: Harvey rat sarcoma oncogene, subgroup R
- Wnt5a: full name: wingless-related MMTV integration site 5A
- Pias2: full name: protein inhibitor of activated STAT 2
- Psen1: full name: Presenilin 1
- Tpo: full name: thyroid peroxidase
- Dkk1: full name: dickkopf homolog 1 (Xenopus laevis)
- Cer1: full name: cerberus 1 homolog (Xenopus laevis)
- Nfkb1: full name: nuclear factor of kappa light polypeptide gene enhancer in B-cells 1, p105
- Lefty1: full name: left right determination factor 1
- Ptprs: full name: protein tyrosine phosphatase, receptor type, S
- Fbxo15: full name: F-box protein 15
- Cdk2ap1: full name: CDK2 (cyclin-dependent kinase 2)-associated protein 1
- Mbd2: full name: methyl-CpG binding domain protein 2
- Mbd3: full name: methyl-CpG binding domain protein 3
- Ep400: full name: E1A binding protein p400
- Ogt: full name: O-linked N-acetylglucosamine (GlcNAc) transferase (UDP-N-acetylglucosamine:polypeptide-N-acetylglucosaminyl transferase)
- Ube2i: full name: ubiquitin-conjugating enzyme E2I
- Med12: full name: mediator of RNA polymerase II transcription, subunit 12 homolog (yeast)
- Hdac2: full name: Histone deacetylase 2
- Trim28: full name: Tripartitemotif-containing28
- Yy1: full name: YY1 transcription factor
- Arid3b: full name: AT rich interactive domain 3B (BRIGHT-like)
- Rnf2: full name: ring finger protein 2
- Nr5a2: full name: nuclear receptor subfamily 5, group A, member 2
- Tcf7: full name: Transcription factor7 ,T-cell specific
- Rcor2: full name: REST corepressor 2
- Cubn: full name: cubilin (intrinsic factor-cobalamin receptor)
- Ercc5: full name: excision repair cross-complementing rodent repair deficiency, complementation group 5
- Gadd45a: full name: growth arrest and DNA-damage-inducible 45 alpha
- Nr6a1 (Ep300): full name: nuclear receptor subfamily 6, group A, member 1
- Rif1: full name: Rap1 interacting factor 1 homolog (yeast)
- Zfp281: full name: zinc finger protein 281
- Nacc1: full name: nucleus accumbens associated 1, BEN and BTB (POZ) domain containing
- Nr0b1: full name: nuclear receptor subfamily 0, group B, member 1
- Zfx: full name: zinc finger protein X-linked
- Mybl2: full name: myeloblastosis oncogene-like 2
- Klf4: full name: Kruppel-like factor 4 (gut)
- Dhx9: full name: DEAH (Asp-Glu-Ala-His) box polypeptide 9
- Rest: full name: RE1-silencing transcription factor
- Thap11: full name: THAP domain containing 11
- Hcfc1: full name: host cell factor C1
- Pou5f1: full name: POU domain, class 5, transcription factor 1
- Mapk3: full name: mitogen-activated protein kinase 3
- Tcl1: full name: T-cell lymphoma breakpoint 1
- Tbx3: full name: T-box3
- Id1: full name: inhibitor of DNA binding 1
- Gata6: full name: GATA binding protein 6
- Pou2f1: full name: POU domain, class 2, transcription factor 1
- P4ha1: full name: procollagen-proline, 2-oxoglutarate 4-dioxygenase (proline 4-hydroxylase), alpha 1 polypeptide
- Gab1: full name: growth factor receptor bound protein 2-associated protein 1
- Jak1: full name: Janus kinase 1
- Socs1 (Socs2): full name: suppressorofcytokinesignaling2
- Il6st: full name: interleukin 6 signal transducer
- Lifr: full name: leukemia inhibitory factor receptor
- Lif: full name: leukemia inhibitory factor
- Apc: full name: adenomatosis polyposis coli
- Axin1: full name: Axin1
- Lef1: full name: lymphoid enhancer binding factor 1
- Zic3: full name: zinc finger protein of the cerebellum 3
- Trim33: full name: tripartite motif-containing 33
- Frap1 (Mtor): full name: FK506 binding protein 12-rapamycin associated protein 1
- Akt1: full name: thymoma viral proto-oncogene 1
- Myc: full name: myelocytomatosis oncogene
- Cdx2: full name: caudal type homeo box 2
- Ccnd1: full name: cyclin D1
- Stat3: full name: signal transducer and activator of transcription 3
- Sall4: full name: sal-like 4 (Drosophila)
- Foxd3: full name: forkhead box D3
- Nanog: full name: Nanog homeobox
- Sox2: full name: SRY-box containing gene 2
- Ddb1: full name: damage specific DNA binding protein 1
- Trp53: full name: transformation related protein 53
- Eras: full name: ES cell-expressed Ras
- Pten: full name: phosphatase and tensin homolog
- Pik3cd: full name: phosphatidylinositol 3-kinase, catalytic delta polypeptide
- Map2k1: full name: mitogen-activated protein kinase kinase 1
- Raf1: full name: v-raf-leukemia viral oncogene 1
- Hras1: full name: Harvey rat sarcoma virus oncogene 1
- Smad2: full name: MAD homolog 2 (Drosophila)
- Tgfbr1: full name: transforming growth factor, beta receptor I / ALK5
- Nodal: full name: Nodal homolog
- Hnrnpu: full name: heterogeneous nuclear ribonucleoprotein U
- Fgfr1: full name: fibroblast growth factor receptor 1
- Bmp4: full name: bone morphogenetic protein 4
- Acvr1: full name: activin A receptor, type 1
- Smad1: full name: MAD homolog 1 (Drosophila)
- Cdh1: full name: cadherin 1
- Ctnnb1: full name: catenin (cadherin associated protein), beta 1
- Tcf3 (Tcf7l1): full name: transcription factor 3
- Itgb1: full name: integrin beta 1 (fibronectin receptor beta)
- Gsk3b: full name: glycogen synthase kinase 3 beta
- Dvl1: full name: dishevelled, dsh homolog 1 (Drosophila)
- Hdac4: full name: histone deacetylase 4
- Phf17 (Jade1): full name: PHD finger protein 17
- Fzd1: full name: frizzled homolog 1 (Drosophila)
- Lrp5: full name: low density lipoprotein receptor-related protein 5
- Wnt3a: full name: wingless-related MMTV integration site 3A
- Ptpn11: full name: protein tyrosine phosphatase, non-receptor type 11
- Grb2: full name: growthfactorreceptor-boundprotein2
- Zfp42: full name: zinc finger protein 42
- Ep300: full name: E1A binding protein p300
- Utf1: full name: undifferentiated embryonic cell transcription factor 1
- Esrrb: full name: estrogen related receptor, beta
- Phc1: full name: polyhomeotic-like 1 (Drosophila)
- Zic2: full name: zinc finger protein of the cerebellum 2
- Etv5: full name: ets variant gene 5
- Tcfap2c (Tfap2c): full name: transcription factor AP-2, gamma
- Otx2: full name: orthodenticle homolog 2 (Drosophila)
- Zfp219: full name: zinc finger protein 219
- Rybp: full name: RING1 and YY1 binding protein
- Tle4: full name: Transducin-likeenhancerofsplit4
- Rbpj: full name: recombination signal binding protein for immunoglobulin kappa J region
- Sall1: full name: sal-like 1 (Drosophila)
- Fos: full name: FBJ osteosarcoma oncogene
- Paf1: full name: Paf1, RNA polymerase II associated factor, homolog (S. cerevisiae)
- Tcfe3 (Tfe3): full name: transcription factor E3
- Kat5: full name: K(lysine) acetyltransferase 5
- Sos1: full name: Son of sevenless homolog 1 (Drosophila)
- Inhbb: full name: inhibin beta-B
- Tgfb1: full name: transforming growth factor, beta 1
- Smad7: full name: MADhomolog7
- Ewsr1: full name: Ewing sarcoma breakpoint region 1
- Smarcc1: full name: SWI/SNF related, matrix associated, actin dependent regulator of chromatin, subfamily c, member 1
- Parp1: full name: poly (ADP-ribose) polymerase family, member 1
- Ctcf: full name: CCCTC-binding factor
- Tsix: full name: X (inactive)-specific transcript, antisense
- Mitf: full name: microphthalmia-associated transcription factor
- Xite (Rr18): full name: X-inactivation intergenic transcription element
- Kdm4c: full name: lysine (K)-specific demethylase 4C
- Kdm3a: full name: lysine (K)-specific demethylase 3A
- Zfp57: full name: zinc finger protein 57
- Kpna2: full name: karyopherin (importin) alpha 2
- Casp3: full name: caspase 3
- Rtn4r: full name: reticulon 4 receptor
- Cd44: full name: CD44 antigen
- Mapk1: full name: mitogen-activated protein kinase 1
- Nme2: full name: non-metastatic cells 2, protein (NM23B) expressed in
- Tcfeb (Tfeb): full name: transcription factor EB
- Ehmt2: full name: euchromatic histone lysine N-methyltransferase 2
- Dnmt3l: full name: DNA (cytosine-5-)-methyltransferase 3-like
- Irs1: full name: insulin receptor substrate 1
- Insr: full name: insulin receptor
- Ins1: full name: insulin I
- Shh: full name: sonic hedgehog
- Smo: full name: smoothened homolog (Drosophila)
- Ehmt1: full name: euchromatic histone methyltransferase 1
- Gadd45gip1: full name: growth arrest and DNA-damage-inducible, gamma interacting protein 1
- Ncoa1: full name: nuclear receptor coactivator 1
- Ctbp2: full name: C-terminal binding protein 2
- Prkaca: full name: protein kinase, cAMP dependent, catalytic, alpha
- Dnmt3a: full name: DNA methyltransferase 3A
- Dnmt3b: full name: DNA methyltransferase 3B
- Tcfap2a (Tfap2a): full name: transcription factor AP-2, alpha
- Satb1: full name: special AT-rich sequence binding protein 1